Compound: Beclomethasone dipropionate
KEGG compound C07813
Also called: Beclometasone dipropionate

[Properties]
* Formula: C28H37ClO7
* Exact mass: 520.2228
* Mol weight: 521.04

[Comment]
* Same as: D00689

[Cross-references]
* CAS: 5534-09-8
* PubChem: 10015
* NIKKAJI: J7.992H
